CRZ2 regulon
Candida auris B8441, YEASTRACT+

Systematic name: B9J08_000447
Targets: 23 genes: 0 with DNA binding evidence, 23 with expression evidence, 0 with both
Sign: positive means that the factor raises the gene's expression

RNA-seq analysis - WT vs TF Deletion (indirect evidence; PMID 40638387). Strain 1133/P/13R. Condition: Overnight YPD (1% yeast extract, 2% peptone and 2% glucose) cultures were reinoculated at an OD600 of 0.2 into fresh YPD medium and cultivated until reaching an OD600 of 2.5 (planktonic cell at exponential phase) at 30°C with aeration and 200 rpm agitation. Transcription factor gene deletion. Genes positively regulated (17):
GPA2, CIT1, MKC1, EFG1, PDE2, RPN4, ERG3, HSP60, HSP90, FBA1, CAP1, CDR1, UPC2, RCA1, ERG11, TPO3, HSP78

RNA-seq analysis - WT vs TF Deletion (indirect evidence; PMID 40638387). Strain 1133/P/13R. Condition: Overnight YPD (1% yeast extract, 2% peptone and 2% glucose) cultures were reinoculated at an OD600 of 0.2 into fresh YPD medium and cultivated until reaching an OD600 of 2.5 (planktonic cell at exponential phase) at 30°C with aeration and 200 rpm agitation. Transcription factor gene deletion. Genes negatively regulated (6):
CIS2, PGA52, HGC1, PGA4, PEA2, PDE1
